MNXR105718: Y+LAT2 Utilized transport

Reaction: Na(+) (MNXM27) [side 1] + L-isoleucine (MNXM728337) [side 2] + L-tyrosine (MNXM76) [side 1] = Na(+) (MNXM27) [side 2] + L-isoleucine (MNXM728337) [side 1] + L-tyrosine (MNXM76) [side 2]
Mass and charge balanced. Transport between compartments.
Compounds:
- Na(+) (MNXM27; chebi:29101), Na, charge 1, SMILES [Na+]
- L-isoleucine (MNXM728337; chebi:58045), C6H13NO2, charge 0, SMILES CC[C@H](C)[C@H]([NH3+])C(=O)[O-]
- L-tyrosine (MNXM76; chebi:58315), C9H11NO3, charge 0, SMILES [NH3+][C@@H](CC1=CC=C(O)C=C1)C(=O)[O-]

The same reaction in each source database:
- BiGG r1791 (Y+LAT2 Utilized transport): Sodium [cytosol] + L-Tyrosine [cytosol] + L-Isoleucine [extracellular] = L-Isoleucine [cytosol] + Sodium [extracellular] + L-Tyrosine [extracellular]
- VMH r1791: Sodium [extracellular] + L-isoleucine [cytosol] + L-tyrosine [extracellular] => Sodium [cytosol] + L-tyrosine [cytosol] + L-isoleucine [extracellular]
